Pathway: protein lipoylation via endogenous pathway
Organism: Synechococcus sp. (strain RCC307)

Class: Protein modification

Sub-pathway: protein N(6)-(lipoyl)lysine from octanoyl-[acyl-carrier-protein]
Step 2 of 2: Lipoyl synthase, gene lipA (SynRCC307_2162), UniProt A5GW06, EC 2.8.1.8
  [[Fe-S] cluster scaffold protein carrying a second [4Fe-4S](2+) cluster] + N(6)-octanoyl-L-lysyl-[protein] + 2 oxidized [2Fe-2S]-[ferredoxin] + 2 S-adenosyl-L-methionine + 4 H(+) = [[Fe-S] cluster scaffold protein] + N(6)-[(R)-dihydrolipoyl]-L-lysyl-[protein] + 4 Fe(3+) + 2 hydrogen sulfide + 2 5'-deoxyadenosine + 2 L-methionine + 2 reduced [2Fe-2S]-[ferredoxin] [RHEA:16585]
  Cofactors: [4Fe-4S] cluster
  Location: Cytoplasm
  Evidence for the pathway: by sequence model
